MMPs (Matrix metalloproteinases)
Signalling relations curated in SPIKE. Organism: Homo sapiens.
Matrix metalloproteases (MMPs) comprise a family of enzymes that cleave protein substrates based on a conserved mechanism involving activation of an active site-bound water molecule by a Zn2+ ion

- Family with members: MMP21, MMP7, MMP23B, MMP16, MMP17, MMP8, MMP2, MMP23A, MMP3, MMP24, MMP26, MMP15, MMP20, MMP28, MMP1, MMP25, MMP14, MMP13, MMP12, MMP11, MMP27, MMP10, MMP9